MNXR166396: N-acylglucosamine-6-phosphate 2-epimerase

Reaction: N-acetyl-beta-D-glucosamine 6-phosphate = aldehydo-N-acetyl-D-mannosamine 6-phosphate
Mass and charge balanced.
Compounds:
- N-acetyl-beta-D-glucosamine 6-phosphate (MNXM1364174; chebi:58826), C8H14NO9P, charge -2, SMILES CC(=O)N[C@@H]1[C@@H](O)[C@H](O)[C@@H](COP(=O)([O-])[O-])O[C@H]1O
- aldehydo-N-acetyl-D-mannosamine 6-phosphate (MNXM736737; chebi:58557), C8H14NO9P, charge -2, SMILES CC(=O)N[C@H](C=O)[C@@H](O)[C@H](O)[C@H](O)COP(=O)([O-])[O-]
EC numbers: 5.1.3.9 (N-acylglucosamine-6-phosphate 2-epimerase)

The same reaction in each source database:
- Rhea 25257: N-acetyl-D-glucosamine 6-phosphate = aldehydo-N-acetyl-D-mannosamine 6-phosphate
